Pathway: L-lysine biosynthesis via AAA pathway
Organism: Pyrococcus abyssi (strain GE5 / Orsay)

Class: Amino-acid biosynthesis

Sub-pathway: L-alpha-aminoadipate from 2-oxoglutarate
Step 1 of 5: Homocitrate synthase, gene PYRAB04360, UniProt Q9V1J1, EC 2.3.3.14
  acetyl-CoA + 2-oxoglutarate + H2O => (2R)-homocitrate + CoA + H(+) [RHEA:12929]
  Cofactors: Mg(2+), Mn(2+)
  Function: Catalyzes the aldol-type condensation of 2-oxoglutarate with acetyl-CoA to yield homocitrate. Carries out the first step of the alpha-aminoadipate (AAA) lysine biosynthesis pathway.
  Evidence for the pathway: by similarity

Sub-pathway: L-lysine from L-alpha-aminoadipate (Thermus route)
Step 2 of 5: Putative [LysW]-aminoadipate/[LysW]-glutamate kinase, gene lysZ (PYRAB04420), UniProt Q9V1I5, EC 2.7.2.17, 2.7.2.19
  [amino-group carrier protein]-C-terminal-N-(1,4-dicarboxybutan-1-yl)-L-glutamine + ATP = [amino-group carrier protein]-C-terminal-N-(1-carboxy-5-phosphooxy-5-oxopentan-1-yl)-L-glutamine + ADP [RHEA:41944]
  [amino-group carrier protein]-C-terminal-gamma-(L-glutamyl)-L-glutamate + ATP = [amino-group carrier protein]-C-terminal-gamma-(5-phospho-L-glutamyl)-L-glutamate + ADP [RHEA:52632]
  Location: Cytoplasm
  Evidence for the pathway: by sequence model
Step 3 of 5: Putative [LysW]-L-2-aminoadipate/[LysW]-L-glutamate phosphate reductase, gene lysY (PYRAB04410), UniProt Q9V1I6, EC 1.2.1.103, 1.2.1.106
  [amino-group carrier protein]-C-terminal-N-(1-carboxy-5-oxopentan-1-yl)-L-glutamine + phosphate + NADP(+) = [amino-group carrier protein]-C-terminal-N-(1-carboxy-5-phosphooxy-5-oxopentan-1-yl)-L-glutamine + NADPH + H(+) [RHEA:41948]
  [amino-group carrier protein]-C-terminal-gamma-(L-glutamyl-5-semialdehyde)-L-glutamate + phosphate + NADP(+) = [amino-group carrier protein]-C-terminal-gamma-(5-phospho-L-glutamyl)-L-glutamate + NADPH + H(+) [RHEA:52668]
  Location: Cytoplasm
  Evidence for the pathway: by sequence model
Step 4 of 5: Putative [LysW]-aminoadipate semialdehyde/glutamate semialdehyde transaminase, gene lysJ (PYRAB04430), UniProt Q9V1I4, EC 2.6.1.118, 2.6.1.124
  [amino-group carrier protein]-C-terminal-gamma-(L-lysyl)-L-glutamate + 2-oxoglutarate = [amino-group carrier protein]-C-terminal-N-(1-carboxy-5-oxopentan-1-yl)-L-glutamine + L-glutamate [RHEA:41952]
  [amino-group carrier protein]-C-terminal-gamma-(L-ornithyl)-L-glutamate + 2-oxoglutarate = [amino-group carrier protein]-C-terminal-gamma-(L-glutamyl-5-semialdehyde)-L-glutamate + L-glutamate [RHEA:52672]
  Cofactors: pyridoxal 5'-phosphate
  Location: Cytoplasm
  Evidence for the pathway: by sequence model
Step 5 of 5: Putative [LysW]-lysine/[LysW]-ornithine hydrolase, gene lysK (PYRAB04440), UniProt Q9V1I3, EC 3.5.1.130, 3.5.1.132
  [amino-group carrier protein]-C-terminal-gamma-(L-lysyl)-L-glutamate + H2O = [amino-group carrier protein]-C-terminal-L-glutamate + L-lysine [RHEA:48684]
  [amino-group carrier protein]-C-terminal-gamma-(L-ornithyl)-L-glutamate + H2O = [amino-group carrier protein]-C-terminal-L-glutamate + L-ornithine [RHEA:52676]
  Cofactors: Zn(2+), Co(2+)
  Location: Cytoplasm
  Function: Catalyzes the release of L-lysine from [LysW]-gamma-L-lysine and the release of L-ornithine from [LysW]-L-ornithine.
  Evidence for the pathway: by sequence model
